Candidate Homo sapiens genes, from OCR of the figure and alias matching: NF1, PTEN, RHEB, CDK4
Candidate Mus musculus genes, from OCR of the figure and alias matching: Nf1, ras, Pten, Rheb, Cdk4

Caption: Blue labeling, tumor suppressors and inhibitory signaling; punctate line, negative feedback; red labeling, oncogenic proteins and activating signaling; purple, p85α (PIK3R1) with dual function; green, signaling lipids; bold letters, the proteins mutated in SEGA-like periventricular glioblastoma (NF1, TSC1 and mTOR from this study, and B-Raf from [, ]); underlined, some other mutated proteins contributing to the high grade phenotype; circled, the oncogenic proteins with FDA-approved drug inhibitors; black labeling, cellular effects of the pathways. Note the marked anabolic and biogenetic effects of the mTOR pathway that most likely induce the epithelioid/SEGA-like appearance of the cells in these tumors.
Paper: Mutations of the MAPK/TSC/mTOR pathway characterize periventricular glioblastoma with epithelioid SEGA-like morphology–morphological and therapeutic implications. Maria-Magdalena Georgescu, et al. Oncotarget. 2019 Jun 18;10(40):4038-4052. PMC6592288, F5
Pathway figure: Mutations of the MAPK/TSC/mTOR pathway characterize periventricular glioblastoma with epithelioid SEGA-like morphology–morphological and therapeutic implications
